MNXR198510: 3-oxo-behenoyl-CoA reductase

Reaction: 3-oxodocosanoyl-CoA + H(+) + NADPH = (3R)-hydroxydocosanoyl-CoA + NADP(+)
Mass and charge balanced.
EC numbers: 1.1.1.-; 1.1.1.330 (very-long-chain 3-oxoacyl-CoA reductase)

The same reaction in each source database:
- MetaCyc RXN-13299: (3R)-3-hydroxybehenoyl-CoA + NADP+ <= 3-oxobehenoyl-CoA + NADPH + H+
- Rhea 39183: 3-oxodocosanoyl-CoA + NADPH + H(+) = (3R)-hydroxydocosanoyl-CoA + NADP(+)
- ModelSEED rxn23531 (3-oxo-behenoyl-CoA reductase; RXN-13299.c): NADP + (3R)-3-hydroxy-behenoyl-CoA = NADPH + H+ + 3-oxo-behenoyl-CoA
- ModelSEED rxn23562 (3-oxo-behenoyl-CoA reductase; RXN-13299.v): NADP + (3R)-3-hydroxy-behenoyl-CoA = NADPH + H+ + 3-oxo-behenoyl-CoA
